Compound: Aminoacyl-L-methionine
KEGG compound C05524

Reactions:
* Aminoacyl-L-methionine + H2O <=> L-Methionine (R00657, EC 3.4.13.12)

Pathways:
* Cysteine and methionine metabolism (map00270)

Comment:
* Generic compound in reaction hierarchy

Cross-references:
* PubChem: 7868
